# estrogen receptor beta
KEGG ortholog K08551
Symbol: ESR2, NR3A2

Pathways
  Endocrine resistance (map01522)
  Hormone signaling (map04081)
  Estrogen signaling pathway (map04915)
  Prolactin signaling pathway (map04917)
  GnRH secretion (map04929)
  Pathways in cancer (map05200)
  Chemical carcinogenesis - receptor activation (map05207)
  Breast cancer (map05224)

Diseases
  Ovarian dysgenesis (H00599)

Functional classification
  KEGG Orthology (KO) > Brite Hierarchies > Protein families: genetic information processing > Transcription factors
  KEGG Orthology (KO) > Brite Hierarchies > Protein families: signaling and cellular processes > Nuclear receptors
  Transcription factors > Eukaryotic type > Zinc finger > Cys4 estrogen receptor-like
  Nuclear receptors > 3. Estrogen like > 3A. Estrogen receptor

Genes in model organisms
  Homo sapiens (human): ESR2
  Mus musculus (house mouse): Esr2
  Rattus norvegicus (rat): Esr2
  Danio rerio (zebrafish): esr2b, esr2a

Cross-references
  GO: 0030284 0048019

References
  Zhao C et al. Estrogen receptor beta: an overview and update. Nucl Recept Signal 6:e003 (2008) doi:10.1621/nrs.06003
  Ogawa S et al. The complete primary structure of human estrogen receptor beta (hER beta) and its heterodimerization with ER alpha in vivo and in vitro. Biochem Biophys Res Commun 243:122-6 (1998) PMID:9473491
